L-threonine biosynthesis in Yersinia pseudotuberculosis serotype O:3 (strain YPIII)

Class: Amino-acid biosynthesis

Sub-pathway: L-threonine from L-aspartate
Step 4 of 5: Homoserine kinase, gene thrB (YPK_3603), UniProt B1JL13, EC 2.7.1.39
  L-homoserine + ATP = O-phospho-L-homoserine + ADP + H(+) [RHEA:13985]
  Location: Cytoplasm
  Function: Catalyzes the ATP-dependent phosphorylation of L-homoserine to L-homoserine phosphate.
  Evidence for the pathway: by sequence model
